Glycerophospholipid metabolism in Burkholderia mallei (strain ATCC 23344)

Class: Membrane lipid metabolism

Member: Glycerol-3-phosphate dehydrogenase [NAD(P)+], gene gpsA (BMA3204), UniProt Q62F47, EC 1.1.1.94
  dihydroxyacetone phosphate + NADH + H(+) => sn-glycerol 3-phosphate + NAD(+) [RHEA:11092]
  dihydroxyacetone phosphate + NADPH + H(+) => sn-glycerol 3-phosphate + NADP(+) [RHEA:11096]
  Location: Cytoplasm
  Function: Catalyzes the reduction of the glycolytic intermediate dihydroxyacetone phosphate (DHAP) to sn-glycerol 3-phosphate (G3P), the key precursor for phospholipid synthesis.
  Evidence for the pathway: by sequence model
